Candidate Homo sapiens genes, from OCR of the figure and alias matching: NPY, AGRP, BDNF, TRH, MC4R, MC3R, PC

Caption: A simplified model of the leptin signaling pathway. Central insulin can bind to the same neurons as leptin and is an anorexigenic signal. The ligands leptin, POMC, CART, and BDNF, the receptors for leptin, melanocortins, and BDNF, and the enzyme PC1 have been found to have function-altering mutations associated with obesity in children. Mutations in the ligands and receptors for NPY, AGRP, CPE, and MCH have been found to cause excessive weight gain when mutated in rodents, but have not been as convincingly shown to be associated with human obesity. OB-Rb, the signal-transducing form of the leptin receptor; NPY, neuropeptide Y; AGRP, agouti-related protein; POMC, pro-opiomelanocortin; CART, cocaine-amphetamine related transcript; PC 1, prohormone convertase 1; CPE, carboxypeptidase E; MSH, melanocyte stimulating hormone; NPYR, neuropeptide Y receptor; MC3R, melanocortin 3 receptor; MC4R, melanocortin 4 receptor; TRH, thyrotropin-releasing hormone; MCH, melanin concentrating hormone, GABA, gamma amino butyric acid; BDNF, brain-derived neurotrophic factor.
Paper: Pediatric Obesity: Etiology and Treatment. Melissa K. Crocker, et al. Endocrinol Metab Clin North Am. ;38(3):525-548. PMC2736391, F2
Pathway figure: Simplified model of the leptin signaling pathway
